RN7SKP228 (Homo sapiens): relations recorded in Comparative Toxicogenomics Database

RN7SKP228 is affected by testosterone [PMID 33359661].